Reaction: H2O + Tyr-Ala <-> Alanine + Tyrosine (SABIO-RK)

Lactococcus lactis subsp. cremoris: Dipeptidases (EC 3.4.13), pepV (Q84BV1). Source: Characterization and kinetic analysis of enzyme-substrate recognition by three recombinant lactococcal PepVs (PMID 16962986).
  - Tyr-Ala + H2O => Alanine + Tyrosine; rate law Michaelis-Menten; recombinant; pH 7.5, 37 °C; kcat/Km(Tyr-Ala) 1.43e+06 M^-1 s^-1, Km(Tyr-Ala) 0.00024 ± 4e-05 M, kcat 340 ± 27 s^-1
Lactococcus lactis subsp. hordniae: Dipeptidases (EC 3.4.13), pepV (Q84BU9). Source: Characterization and kinetic analysis of enzyme-substrate recognition by three recombinant lactococcal PepVs (PMID 16962986).
  - Tyr-Ala + H2O => Alanine + Tyrosine; rate law Michaelis-Menten; recombinant; pH 7.5, 37 °C; kcat/Km(Tyr-Ala) 1.95e+06 M^-1 s^-1, kcat 230 ± 9 s^-1, Km(Tyr-Ala) 0.00012 ± 1e-05 M
Lactococcus lactis subsp. lactis bv. Diacetylactis: Dipeptidases (EC 3.4.13), pepV (Q83U23). Source: Characterization and kinetic analysis of enzyme-substrate recognition by three recombinant lactococcal PepVs (PMID 16962986).
  - H2O + Tyr-Ala => Tyrosine + Alanine; rate law Michaelis-Menten; recombinant; pH 7.5, 37 °C; kcat 212 ± 17 s^-1, Km(Tyr-Ala) 0.00012 ± 2e-05 M, kcat/Km(Tyr-Ala) 1.755e+06 M^-1 s^-1